Organism: Escherichia coli K-12
Assembly: Heteropentamer

Components:
1. proX (Glycine betaine/proline betaine-binding periplasmic protein, UniProt P0AFM2), 1 copy
2. proV (Glycine betaine/proline betaine transport system ATP-binding protein ProV, UniProt P14175), 2 copies
3. proW (Glycine betaine/proline betaine transport system permease protein ProW, UniProt P14176), 2 copies

Ligands: Glycine betaine (CHEBI:17750); L-proline betaine (CHEBI:35280)
EC: 3.6.3
Evidence: physical interaction evidence used in manual assertion (ECO:0000353); intact:EBI-8794760
References: PMID 18634750, PMID 23249124

Complex: Glycine/Proline betaine ABC transporter complex
Complex Portal accession: CPX-2126
Also called: ATP-binding cassette (ABC) transporter complex ProVWX; proU complex; ProVWZ complex

High affinity glycine betaine and proline betaine transporter. Member of the ATP-binding cassette (ABC) superfamily of transporters, prokaryote-type (PK-type) subfamily. Responsible for the regulation of cell volume by translocating solutes across the plasma membrane. The proVWX operon is activated under osmotic stress conditions and the complex itself is regulated by osmotic stress, presumably via an increase in the internal salt concentration .

Properties: ABC transporters are composed of two transmembrane domains (TMDs) which are the integral membrane proteins and two nucleotide binding domain (NBDs) proteins associated with the TMDs on one side of the membrane. The TMDs form the transport channel and consist of several membrane-spanning alpha-helices. The NBDs bind and hydrolyse ATP. ATP binding induces conformational changes in the NBDs, forcing them into closer contact and forming the characteristic nucleotide sandwich dimer. This then causes a conformational change in the TMDs which results in the opening of the transport channel. The PK-type ABC transporters are importers that require additional periplasmic binding proteins to recruit substrates from the extracellular space and deliver them to the core transporter. Typically each component in PK-type ABC transporters is a separate protein, arising from an individual gene in an operon coding for the complete transporter.

Gene Ontology: cellular response to osmotic stress (GO:0071470); glycine import across plasma membrane (GO:1903804); glycine betaine transport (GO:0031460); ATPase-coupled glycine betaine transporter activity (GO:0031459); glycine binding (GO:0016594); glycine transmembrane transporter activity (GO:0015187); ProVWX complex (GO:1990222); membrane (GO:0016020); amino acid import across plasma membrane (GO:0089718); ATP binding (GO:0005524)